EC 4.2.1.20: tryptophan synthase (BRENDA) (part 2 of 7)
Reaction: 1-C-(indol-3-yl)glycerol 3-phosphate = indole + D-glyceraldehyde 3-phosphate
Metals and ions in Salmonella enterica subsp. enterica serovar Typhimurium: K+ (monovalent cations are effectors of the 2-step beta-reaction, role in reaction equilibrium and rate-limitation, overview) [Woehl 1999b]; Na+ (monovalent cations are effectors of the 2-step beta-reaction, role in reaction equilibrium and rate-limitation, overview) [Woehl 1999b]; NH4+ (activation) [Woehl 1999b]; NaCl (ligand binding sites, effector on the action of activators or inhibitors, overview) [Fan 1999]; Cs+ (involved in the thermal stability and activity equilibrium of the enzyme complex, overview) [Fan 2000a]; Na+ (involved in the thermal stability and activity equilibrium of the enzyme complex, overview) [Fan 2000a]; DL-glycerol 3-phosphate (enhances beta-reaction activity of mutant D305N and K167T) [Weber-Ban 2001]; K+ (enhances beta-reaction activity of wild-type and mutants, except for mutant D56A) [Weber-Ban 2001]; Na+ (enhances beta-reaction activity of wild-type) [Weber-Ban 2001]; NH4+ (enhances beta-reaction activity of all wild-type and mutants) [Weber-Ban 2001]; Cs+ (activates the wild-type enzyme and mutant D305A) [Ferrari 2001]; K+ (activates the wild-type enzyme) [Ferrari 2001]; Na+ (activates the wild-type enzyme) [Ferrari 2001]; NH4+ (activates the wild-type enzyme and mutant D305A) [Ferrari 2001]; effects of Na+ and Cs+ in the intermediate formation between L-serine and aniline [Hur 2002]; Cs+ (activation of mutants D56A and K167T) [Fan 2000b]; monovalent cations are involved in the thermal stability and activity equilibrium of the enzyme complex, overview [Fan 2000b]; Cs+ (affects kinetic properties of the enzyme complex and stabilizes the quinoid intermediates formed) [Mozzarelli 2000]; Na+ (affects kinetic properties of the enzyme complex and stabilizes the quinoid intermediates formed) [Mozzarelli 2000]; the beta-reaction is influenced by protons, monovalent cations, and alpha-subunit ligands, that modulate the distribution between open and closed conformation [Schiaretti 2004]; Cs+ (has an effect on the conformational equilibrium) [Phillips 2008a]; K+ (has an effect on the conformational equilibrium) [Phillips 2008a]; Li+ (has an effect on the conformational equilibrium) [Phillips 2008a]; Na+ (has an effect on the conformational equilibrium) [Phillips 2008a]; NH4+ (has little effect on the conformational equilibrium) [Phillips 2008a]; Rb+ (has an effect on the conformational equilibrium) [Phillips 2008a]; Cs+ (stimulates activity at 100 mM) [Raboni 2007]
Metals and ions in Salmonella enterica subsp. enterica serovar Typhimurium: K+ (stimulates activity at 100 mM) [Raboni 2007]; Na+ (stimulates activity at 250 mM) [Raboni 2007]; Cs+ (the enzyme contains three Cs+ ions) [Ngo 2007b]; Na+ (in the presence of 100 mM NaCl the enzyme keeps in the Na+ activated form) [Ngo 2007b]; Cs+ [Dierkers 2009]; without a bound monovalent cation both the reaction of indoline with alpha-aminoacrylate Schiff base species E(A-A) and the reaction with L-His with internal aldimine Schiff base species are strongly impaired. Monovalent cation binding ensures the structural integrity needed by the beta-active site during stage II of the beta-reaction [Dierkers 2009]; Na+ [Dierkers 2009]; NH4+ [Dierkers 2009]; K+ (activates at 0.1 M) [Phillips 2012]; Na+ (activates at 0.1 M) [Phillips 2012]; NH4+ (activates at 0.1 M) [Phillips 2012]
Activators (+) in Salmonella enterica subsp. enterica serovar Typhimurium: guanidine hydrochloride (stimulating, dual effector as cation activator and as a modulator of the active site conformation by alteration of the equilibrium distribution of pyridoxal 5'-phosphate intermediates formed in reaction with the beta-subunit, effects on reaction are highly dependent on the substrate, effects are altered by NaCl) [Fan 1999]; guanidinium (i.e. GuH+, involved in the thermal stability and activity equilibrium of the enzyme complex, overview) [Fan 2000a]; Cs+ (wild-type enzyme alpha-site is activated by the formation of the alpha-aminoacrylate Schiff base at the beta-site) [Ferrari 2003]; Na+ (wild-type enzyme alpha-site is activated by the formation of the alpha-aminoacrylate Schiff base at the beta-site) [Ferrari 2003]; NH4+ (wild-type enzyme alpha-site is activated by the formation of the alpha-aminoacrylate Schiff base at the beta-site) [Ferrari 2003]; Indole-3-acetamide (allosteric effector, binds to the alpha-subunit, slightly activating effect on the enzyme complex, stabilization of the alpha-aminoacrylate Schiff base by perturbing the equilibrium of the catalytic intermediates formed at the beta-active site) [Marabotti 2000]; Trp synthase exhibits low-activity (open) and high-activity (closed conformation). The open conformation is favored by high hydrostatic pressure. It is estimated that there are 35-47 more waters in the solvation shell of the open conformation than in that of the closed conformation [Phillips 2005]; betaine (1 M betaine activates the enzyme 1.8fold in the absence of monovalent cations) [Phillips 2012]; polyethylene glycol 8000 (5% (w/v) activates the enzyme 2.1fold in the absence of monovalent cations) [Phillips 2012]; sucrose (2 M sucrose activates the enzyme 3.3fold in the absence of monovalent cations) [Phillips 2012]; taurine (0.5 M taurine activates the enzyme 3fold in the absence of monovalent cations) [Phillips 2012]
Inhibitors (-) in Salmonella enterica subsp. enterica serovar Typhimurium: 6-azido-L-tryptophan [Miles 1987]; trans-L-2-amino-4-methoxy-3-butenoic acid [Miles 1987]; 4-(2-aminophenylthio)butylphosphonic acid (phosphonate inhibitor) [Sachpatzidis 1999]; 4-(2-hydroxy-5-fluorophenylthio)butylphosphonic acid (phosphonate inhibitor) [Sachpatzidis 1999]; 4-(2-hydroxyphenylsulfinyl)butylphosphonic acid (phosphonate inhibitor) [Sachpatzidis 1999]; 4-(2-hydroxyphenylthio)-1-butenylphosphoric acid (phosphonate inhibitor) [Sachpatzidis 1999]; 4-(2-hydroxyphenylthio)butylphosphonic acid (phosphonate inhibitor) [Sachpatzidis 1999]; phosphonate inhibitors (mimic the transition state of the alpha-reaction with higher affinities than the natural substrate indole 3-glycerol phosphate, inhibitor binding changes the conformation of active site residues Glu49 and Phe212, stabilization of the enzyme inhibitor complex by short hydrogen bond between a phosphonate oxygen and Ser235 hydroxyl oxygen, inhibition mechanism) [Sachpatzidis 1999]; Urea (the beta-elimination activity of the enzyme complex decrease less sharply than the beta-replacement activity with increasing concentration in absence of NaCl, 0.1 M NaCl alters the effect of urea concentration) [Fan 1999]; DL-glycerol 3-phosphate (inhibits beta-reaction activity of wild-type and mutant D56A) [Weber-Ban 2001]; K+ (inhibits mutant D56A beta-reaction activity, inhibits alpha-reaction of all wild-type and mutants, enhances the overall enzyme complex activity for all wild-type and mutant enzymes, except for mutant D56A) [Weber-Ban 2001]; Na+ (inhibits beta-reaction activity of mutant D56A, D305N and K167T, inhibits alpha-reaction of wild-type and mutant D56A, enhances the overall enzyme complex activity for all wild-type and mutant enzymes except for mutant D56A) [Weber-Ban 2001]; NH4+ (inhibits mutant D56A, D305N and K167T alpha-reaction activity, inhibits alpha-reaction of wild-type and mutant D56A, enhances the overall enzyme complex activity for all wild-type and mutant enzymes) [Weber-Ban 2001]; alpha-glycerol 3-phosphate (alpha-site substrate analogue, reduces the inducing effect caused by monovalent cation effectors) [Ferrari 2001]; benzimidazole (wild-type and mutant D305A enzymes) [Ferrari 2001]; Na+ (inhibits mutant D305A) [Ferrari 2001]; aniline (nucleophilic analogue used in place of indole leads to formation of intermediate, but no amino acid formation) [Hur 2002]; DL-alpha-glycerol 3-phosphate (alone or in presence of Na+ and Cs+ for wild-type enzyme, for the mutants R141A and D305A the presence of Na+ and NH4+ reverses the inhibitory effect) [Ferrari 2003]
Inhibitors (-) in Salmonella enterica subsp. enterica serovar Typhimurium: glycerol 3-phosphate [Marabotti 2000]; Indole-3-acetamide (allosteric effector, binds to the alpha-subunit, inhibitory on the alpha-reaction) [Marabotti 2000]; indole-3-acetyl-L-alanine (allosteric effector, binds to the beta-subunit) [Marabotti 2000]; indole-3-acetyl-L-aspartate (allosteric effector, binds to the alpha-subunit, slightly inhibitory effect on the enzyme complex, stabilization of the alpha-aminoacrylate Schiff base by perturbing the equilibrium of the catalytic intermediates formed at the beta-active site) [Marabotti 2000]; indole-3-acetyl-L-valine (allosteric effector, binds to the beta-subunit) [Marabotti 2000]; indole-3-acetylglycine (allosteric effector, binds to the alpha-subunit, slightly inhibitory effect on the enzyme complex, stabilization of the alpha-aminoacrylate Schiff base by perturbing the equilibrium of the catalytic intermediates formed at the beta-active site) [Marabotti 2000]; indole-3-acrylate (allosteric effector, binds to the beta-subunit, inhibitory on the alpha-reaction due to high concentrations of indole and glyceraldehyde 3-phosphate in the assay mixture) [Marabotti 2000]; indole-3-lactate [Marabotti 2000]; DL-alpha-glycerol 3-phosphate (alpha-subunit ligand effects on alpha- and beta-activity wild-type and mutant G181P, on reverse alpha-activity, the rate of beta-reaction, and on the distribution of the catalytic intermediates of the beta-active site, no inhibition of the beta-reaction of mutant G181P) [Raboni 2003]; glycine (competitive) [Ro 1999a]; inhibition mechanism [Ro 1999a]; oxindolyl-L-alanine (competitive) [Ro 1999a]; DL-glycerol 3-phosphate (wild-type and mutant enzymes, in presence of monovalent cations) [Fan 2000b]; Na+ (mutants D56A and K167T) [Fan 2000b]; indole-3-acetyl-L-aspartic acid (inhibitor of the alpha-subunit) [Weyand 2002]; indole-3-acetyl-L-valine (inhibitor of the alpha-subunit) [Weyand 2002]; indole-3-acetylglycine (inhibitor of the alpha-subunit) [Weyand 2002]; DL-glycerol 3-phosphate (inhibits the reaction of indole with the enzyme) [Kulik 2002]; 2,3-dihydro-L-tryptophan (very good competitive inhibitor) [Miles 2013]; oxindolyl-L-alanine (very good competitive inhibitor) [Miles 2013]; N-(4'-trifluoromethoxybenzoyl)-2-aminoethyl phosphate [Hilario 2016]; N-(4'-trifluoro-methoxybenzenesulfonyl)-2-amino-ethyl phosphate (tight binding analogue of 1-C-(indol-3-yl)glycerol 3-phosphate which binds to the alpha-subunit) [Caulkins 2016]
Ki in Salmonella enterica subsp. enterica serovar Typhimurium: inhibition kinetics [Woehl 1999a]; 0.32 mM for indole-3-acrylate (pH 7.8, 20°C) [Marabotti 2000]; 0.45 mM for Indole-3-acetamide (pH 7.8, 20°C) [Marabotti 2000]; 0.48 mM for indole-3-acetyl-L-valine (pH 7.8, 20°C) [Marabotti 2000]; 0.48 mM for indole-3-lactate (pH 7.8, 20°C) [Marabotti 2000]; 0.95 mM for indole-3-acetyl-L-alanine (pH 7.8, 20°C) [Marabotti 2000]; 1.2 mM for indole-3-acetylglycine (pH 7.8, 20°C) [Marabotti 2000]; 1.67 mM for indole-3-acetyl-L-aspartate (pH 7.8, 20°C) [Marabotti 2000]; 12.8 mM for glycerol 3-phosphate (pH 7.8, 20°C) [Marabotti 2000]; 7.3 mM for glycine [Ro 1999a]; 7.3 mM for oxindolyl-L-alanine [Ro 1999a]
KM in Salmonella enterica subsp. enterica serovar Typhimurium: 0.01 mM for 1-(indol-3-yl)glycerol 3-phosphate (reaction of alpha2beta2 complex) [Ahmed 1987]; 0.02 mM for serine (serine deaminase reaction) [Ahmed 1987]; 0.04 mM for 1-(indol-3-yl)glycerol 3-phosphate (reaction of alpha subunit) [Ahmed 1987]; 0.06 mM for indole (cosubstrate L-Ser) [Ahmed 1987]; 0.6 mM for L-Ser (cosubstrate indole) [Ahmed 1987]; 0.018 mM for indole (cosubstrate L-Ser, presence of 20 mM Na+) [Peracchi 1995]; 0.044 mM for indole (cosubstrate L-Ser, presence of 20 mM Li+) [Peracchi 1995]; 0.067 mM for indole (cosubstrate L-Ser, presence of 20 mM Cs+) [Peracchi 1995]; 0.095 mM for indole (cosubstrate L-Ser, presence of 20 mM K+) [Peracchi 1995]; 0.59 mM for indole (cosubstrate L-Ser) [Peracchi 1995]; kinetics of the hydrogen-deuterium exchange reactions [Nibeilliu 2004]; kinetics [Woehl 1999a, Woehl 1999b]; kinetics and temperature-dependence [Fan 2000a]; kinetics, wild-type and mutants, isotope effects and effector influence [Weber-Ban 2001]; kinetic isotope effects with alpha-2H-L-Ser, and thermodynamics, wild-type and mutant [Ferrari 2001]; kinetics of proton release during beta-reaction, thermodynamic cycle of the interconversion of L-serine and alpha-aminoacrylate intermediate structures [Hur 2002]; dissociation constants, kinetics [Ferrari 2003]; kinetics for the wild-type and channel-impaired mutants [Miles 2001]; kinetics, temperature-, and pH-dependence, and isotope effect at pH 7.0, not at pH 9.0, overview [Ro 1999a]; kinetics, wild-type and mutant H86L enzymes [Ro 1999b]; kinetics of wild-type enzyme complex and mutant betaA169L/betaC170W [Weyand 2000]; kinetics of formation of quinoid reaction intermediates in the beta-active site upon reaction with the substrates, pH-dependence [Mozzarelli 2000]; kinetics, beta-reaction [Schiaretti 2004]; 0.094 mM for indole (37°C, beta-replacement, enzyme in solution) [Pioselli 2005]; 0.15 mM for indole (37°C, beta-replacement, enzyme encapsulated in tetramethylorthosilicate-derived wet silica gels) [Pioselli 2005]; 0.98 mM for L-serine (37°C, beta-replacement, enzyme in solution) [Pioselli 2005]; 1.16 mM for L-serine (37°C, beta-elimination, enzyme in solution) [Pioselli 2005]; 1.17 mM for L-serine (37°C, beta-replacement, enzyme encapsulated in tetramethylorthosilicate-derived wet silica gels) [Pioselli 2005]; 1.41 mM for L-serine (37°C, beta-elimination, enzyme encapsulated in tetramethylorthosilicate-derived wet silica gels) [Pioselli 2005]
KM in Salmonella enterica subsp. enterica serovar Typhimurium: 0.14 mM for L-serine (in the presence of 250 mM NaCl, at pH 8.5 and 25°C) [Raboni 2007]; 0.27 mM for L-serine (in the presence of 100 mM KCl, at pH 8.5 and 25°C) [Raboni 2007]; 0.52 mM for L-serine (in the presence of 250 mM NaCl, at pH 7.8 and 25°C) [Raboni 2007]; 0.58 mM for L-serine (in the presence of 100 mM KCl, at pH 7.8 and 25°C) [Raboni 2007]; 1.6 mM for L-serine (without monovalent cations, at pH 6.5 and 25°C) [Raboni 2007]; 1.6 mM for L-serine (without monovalent cations, at pH 7.8 and 25°C) [Raboni 2007]; 1.89 mM for L-serine (in the presence of 100 mM KCl, at pH 6.5 and 25°C) [Raboni 2007]; 1.9 mM for L-serine (in the presence of 100 mM CsCl, at pH 8.5 and 25°C) [Raboni 2007]; 2.7 mM for L-serine (without monovalent cations, at pH 8.5 and 25°C) [Raboni 2007]; 4.78 mM for L-serine (in the presence of 250 mM NaCl, at pH 6.5 and 25°C) [Raboni 2007]; 5.6 mM for L-serine (in the presence of 100 mM CsCl, at pH 7.8 and 25°C) [Raboni 2007]; 9 mM for L-serine (in the presence of 100 mM CsCl, at pH 6.5 and 25°C) [Raboni 2007]; 1.4 mM for L-serine (mutant L166V, pH not specified in the publication, temperature not specified in the publication) [Francis 2017]; 1.6 mM for L-serine (wild-type, pH not specified in the publication, temperature not specified in the publication) [Francis 2017]; 52 mM for L-serine (mutant L166A, pH not specified in the publication, temperature not specified in the publication) [Francis 2017]; 210 mM for L-threonine (wild-type, pH not specified in the publication, temperature not specified in the publication) [Francis 2017]; 310 mM for L-threonine (mutant L166V, pH not specified in the publication, temperature not specified in the publication) [Francis 2017]; 340 mM for L-threonine (mutant L166A, pH not specified in the publication, temperature not specified in the publication) [Francis 2017]
kcat in Salmonella enterica subsp. enterica serovar Typhimurium: 0.06 s-1 for serine (serine deaminase reaction) [Ahmed 1987]; 0.28 s-1 for 1-(indol-3-yl)glycerol 3-phosphate (reaction of alpha subunit) [Ahmed 1987]; 3.7 s-1 for 1-(indol-3-yl)glycerol 3-phosphate (reaction of alpha2beta2 complex) [Ahmed 1987]; 5.4 s-1 for indole (cosubstrate L-Ser) [Ahmed 1987]; 5.4 s-1 for L-Ser (cosubstrate indole) [Ahmed 1987]; 2.64 s-1 for indole (cosubstrate L-Ser) [Peracchi 1995]; 3.41 s-1 for indole (cosubstrate L-Ser, presence of 20 mM Na+) [Peracchi 1995]; 4.27 s-1 for indole (cosubstrate L-Ser, presence of 20 mM Li+) [Peracchi 1995]; 4.85 s-1 for indole (cosubstrate L-Ser, presence of 20 mM K+) [Peracchi 1995]; 5.44 s-1 for indole (cosubstrate L-Ser, presence of 20 mM Cs+) [Peracchi 1995]; turnover of wild-type and mutant D305A in presence of different effectors for alpha-, and beta-reaction [Ferrari 2001]; 0.3 s-1 for 1-(indol-3-yl)glycerol 3-phosphate (alpha-reaction, wild-type enzyme, pH 7.8, 25°C) [Ferrari 2001]; 0.4 s-1 for L-serine (overall-reaction, mutant D305A enzyme, pH 7.8, 25°C, in presence of Na+) [Ferrari 2001]; 0.44 s-1 for 1-(indol-3-yl)glycerol 3-phosphate (alpha-reaction, mutant D305A enzyme, pH 7.8, 25°C) [Ferrari 2001]; 0.8 s-1 for L-serine (overall-reaction, mutant D305A enzyme, pH 7.8, 25°C, in presence of K+) [Ferrari 2001]; 0.88 s-1 for L-serine (beta-reaction and overall-reaction, mutant D305A enzyme, pH 7.8, 25°C) [Ferrari 2001]; 1.4 s-1 for indoline (overall-reaction, mutant D305A enzyme, pH 7.8, 25°C, in presence of 100 mM Cs+) [Ferrari 2001]; 1.6 s-1 for L-serine (beta-reaction, wild-type enzyme, pH 7.8, 25°C) [Ferrari 2001]; 2 s-1 for L-serine (overall-reaction, wild-type enzyme, pH 7.8, 25°C) [Ferrari 2001]; 5 s-1 for L-serine (overall-reaction, mutant D305A enzyme, pH 7.8, 25°C, in presence of NH4+) [Ferrari 2001]; 6.08 s-1 for L-serine (beta-reaction and overall-reaction, mutant D305A enzyme, pH 7.8, 25°C) [Ferrari 2001]; 7.8 s-1 for L-serine (overall-reaction, mutant D305A enzyme, pH 7.8, 25°C, in presence of Cs+) [Ferrari 2001]; 8 s-1 for L-serine (overall-reaction, wild-type enzyme, pH 7.8, 25°C, in presence of Na+) [Ferrari 2001]; 10.3 s-1 for L-serine (overall-reaction, wild-type enzyme, pH 7.8, 25°C, in presence of NH4+) [Ferrari 2001]; 12 s-1 for L-serine (overall-reaction, wild-type enzyme, pH 7.8, 25°C, in presence of K+) [Ferrari 2001]; 14 s-1 for L-serine (overall-reaction, wild-type enzyme, pH 7.8, 25°C, in presence of Cs+) [Ferrari 2001]
kcat in Salmonella enterica subsp. enterica serovar Typhimurium: activities of wild-type and mutants in presence of different effectors [Ferrari 2003]; 0.033 s-1 for indole (beta-reaction, mutant R141A, pH 7.8, 25°C) [Ferrari 2003]; 0.16 s-1 for 1-(indol-3-yl)glycerol 3-phosphate (overall-reaction, mutant R141A, pH 7.8, 25°C) [Ferrari 2003]; 0.3 s-1 for 1-(indol-3-yl)glycerol 3-phosphate (alpha-reaction, wild-type, and overall-reaction, wild-type and mutant D305A, pH 7.8, 25°C) [Ferrari 2003]; 0.36 s-1 for 1-(indol-3-yl)glycerol 3-phosphate (alpha-reaction, mutant R141A, pH 7.8, 25°C) [Ferrari 2003]; 0.44 s-1 for 1-(indol-3-yl)glycerol 3-phosphate (alpha-reaction, mutant D305A, pH 7.8, 25°C) [Ferrari 2003]; 0.88 s-1 for indole (beta-reaction, mutant D305A, pH 7.8, 25°C) [Ferrari 2003]; 1.6 s-1 for indole (beta-reaction, wild-type, pH 7.8, 25°C) [Ferrari 2003]; 6.08 s-1 for indole (beta-reaction, mutant D305A, pH 7.8, 25°C) [Ferrari 2003]; 0.00017 s-1 for L-serine (overall-reaction, pH 7.8, 25°C, mutant T183V enzyme) [Kulik 2002]; 0.00017 s-1 for 1-(indol-3-yl)glycerol 3-phosphate (overall-reaction, pH 7.8, 25°C, mutant T183V enzyme) [Kulik 2002]; 0.00059 s-1 for 1-(indol-3-yl)glycerol 3-phosphate (alpha-reaction, pH 7.8, 25°C, mutant T183V enzyme) [Kulik 2002]; 0.063 s-1 for 1-(indol-3-yl)glycerol 3-phosphate (alpha-reaction, pH 7.8, 25°C, wild-type enzyme) [Kulik 2002]; 2.61 s-1 for L-serine (overall-reaction, pH 7.8, 25°C, wild-type enzyme) [Kulik 2002]; 2.61 s-1 for 1-(indol-3-yl)glycerol 3-phosphate (overall-reaction, pH 7.8, 25°C, wild-type enzyme) [Kulik 2002]; 3-6 s-1 for L-serine (overall-reaction, pH 7.8, 25°C, wild-type enzyme) [Kulik 2002]; 3-6 s-1 for 1-(indol-3-yl)glycerol 3-phosphate (overall-reaction, pH 7.8, 25°C, wild-type enzyme) [Kulik 2002]; 3.3 s-1 for L-serine (beta-reaction, pH 7.8, 25°C, mutant T183V enzyme) [Kulik 2002]; 3.3 s-1 for indole (beta-reaction, pH 7.8, 25°C, mutant T183V enzyme) [Kulik 2002]; 3.3 s-1 for L-serine (beta-reaction, pH 7.8, 25°C, wild-type enzyme) [Kulik 2002]; 3.3 s-1 for indole (beta-reaction, pH 7.8, 25°C, wild-type enzyme) [Kulik 2002]; 4.51 s-1 for L-serine (beta-reaction, pH 7.8, 25°C, wild-type enzyme) [Kulik 2002]; 4.51 s-1 for indole (beta-reaction, pH 7.8, 25°C, wild-type enzyme) [Kulik 2002]; 5.24 s-1 for L-serine (beta-reaction, pH 7.8, 25°C, mutant T183V enzyme) [Kulik 2002]; 5.24 s-1 for indole (beta-reaction, pH 7.8, 25°C, mutant T183V enzyme) [Kulik 2002]; 0.15 s-1 for L-serine (37°C, beta-elimination, enzyme encapsulated in tetramethylorthosilicate-derived wet silica gels) [Pioselli 2005]
kcat in Salmonella enterica subsp. enterica serovar Typhimurium: 0.16 s-1 for L-serine (37°C, beta-replacement, enzyme encapsulated in tetramethylorthosilicate-derived wet silica gels) [Pioselli 2005]; 0.26 s-1 for L-serine (37°C, beta-elimination, enzyme in solution) [Pioselli 2005]; 3.3 s-1 for indole (37°C, beta-replacement, enzyme encapsulated in tetramethylorthosilicate-derived wet silica gels) [Pioselli 2005]; 8.2 s-1 for L-serine (37°C, beta-replacement, enzyme in solution) [Pioselli 2005]; 10.1 s-1 for indole (37°C, beta-replacement, enzyme in solution) [Pioselli 2005]; for L-serine (in the presence of 100 mM CsCl, at pH 8.5 and 25°C) [Raboni 2007]; 0.24 s-1 for L-serine (without monovalent cations, at pH 6.5 and 25°C) [Raboni 2007]; 0.91 s-1 for L-serine (without monovalent cations, at pH 7.8 and 25°C) [Raboni 2007]; 1.37 s-1 for L-serine (without monovalent cations, at pH 8.5 and 25°C) [Raboni 2007]; 1.9 s-1 for L-serine (in the presence of 250 mM NaCl, at pH 6.5 and 25°C) [Raboni 2007]; 1.9 s-1 for L-serine (in the presence of 250 mM NaCl, at pH 8.5 and 25°C) [Raboni 2007]; 2.08 s-1 for L-serine (in the presence of 100 mM KCl, at pH 6.5 and 25°C) [Raboni 2007]; 2.8 s-1 for L-serine (in the presence of 250 mM NaCl, at pH 7.8 and 25°C) [Raboni 2007]; 4 s-1 for L-serine (in the presence of 100 mM KCl, at pH 8.5 and 25°C) [Raboni 2007]; 4.8 s-1 for L-serine (in the presence of 100 mM KCl, at pH 7.8 and 25°C) [Raboni 2007]; 6 s-1 for L-serine (in the presence of 100 mM CsCl, at pH 6.5 and 25°C) [Raboni 2007]; 6.15 s-1 for L-serine (in the presence of 100 mM CsCl, at pH 8.5 and 25°C) [Raboni 2007]; 8.7 s-1 for L-serine (in the presence of 100 mM CsCl, at pH 7.8 and 25°C) [Raboni 2007]; 0.0007 s-1 for L-threonine (wild-type, pH not specified in the publication, temperature not specified in the publication) [Francis 2017]; 0.0035 s-1 for L-threonine (mutant L166A, pH not specified in the publication, temperature not specified in the publication) [Francis 2017]; 0.007 s-1 for L-threonine (mutant L166V, pH not specified in the publication, temperature not specified in the publication) [Francis 2017]; 0.0817 s-1 for L-serine (mutant L166V, pH not specified in the publication, temperature not specified in the publication) [Francis 2017]; 0.183 s-1 for L-serine (mutant L166A, pH not specified in the publication, temperature not specified in the publication) [Francis 2017]; 0.35 s-1 for L-serine (wild-type, pH not specified in the publication, temperature not specified in the publication) [Francis 2017]
kcat/KM in Salmonella enterica subsp. enterica serovar Typhimurium: 0.0000032 mM-1 s-1 for L-threonine (wild-type, pH not specified in the publication, temperature not specified in the publication) [Francis 2017]; 0.0000102 mM-1 s-1 for L-threonine (mutant L166A, pH not specified in the publication, temperature not specified in the publication) [Francis 2017]; 0.000023 mM-1 s-1 for L-threonine (mutant L166V, pH not specified in the publication, temperature not specified in the publication) [Francis 2017]; 0.0037 mM-1 s-1 for L-serine (mutant L166A, pH not specified in the publication, temperature not specified in the publication) [Francis 2017]; 0.06 mM-1 s-1 for L-serine (mutant L166V, pH not specified in the publication, temperature not specified in the publication) [Francis 2017]; 0.217 mM-1 s-1 for L-serine (wild-type, pH not specified in the publication, temperature not specified in the publication) [Francis 2017]
Specific activity in Salmonella enterica subsp. enterica serovar Typhimurium: 125 µmol/min/mg (indole-3-glycerol phosphate + L-serine) [Miles 1987]; 190 µmol/min/mg (wild-type enzyme, in presence of guanidinum) [Fan 2000a]; 1310 µmol/min/mg (wild-type enzyme, in presence of Na+) [Fan 2000a, Fan 2000b]; 1400 µmol/min/mg (wild-type enzyme, in presence of Cs+) [Fan 2000a, Fan 2000b]; 288 µmol/min/mg (purified wild-type, beta-reaction, in presence of DL-alpha-glycerol 3-phosphate) [Raboni 2003]; 511 µmol/min/mg (purified mutant G181P, reverse alpha-reaction, in presence of DL-alpha-glycerol 3-phosphate) [Raboni 2003]; 520 µmol/min/mg (purified mutant G181P, beta-reaction, in absence or presence of DL-alpha-glycerol 3-phosphate) [Raboni 2003]; 818 µmol/min/mg (purified mutant G181P, reverse alpha-reaction, in absence of DL-alpha-glycerol 3-phosphate) [Raboni 2003]; 1150 µmol/min/mg (purified wild-type, beta-reaction, in absence of DL-alpha-glycerol 3-phosphate) [Raboni 2003]; 1375 µmol/min/mg (purified wild-type, reverse alpha-reaction, in presence of DL-alpha-glycerol 3-phosphate) [Raboni 2003]; 1605 µmol/min/mg (purified wild-type, reverse alpha-reaction, in absence of DL-alpha-glycerol 3-phosphate) [Raboni 2003]; 1524 µmol/min/mg (wild-type enzyme in presence of alpha-subunit) [Rondard 2000]; 70 µmol/min/mg (mutant K167T, in presence of Na+) [Fan 2000b]; 75 µmol/min/mg (mutant D56A, in presence of Na+) [Fan 2000b]; 1650 µmol/min/mg (mutant K167T, in presence of Cs+) [Fan 2000b]; 2200 µmol/min/mg (mutant D56A, in presence of Cs+) [Fan 2000b]
Function in Salmonella enterica subsp. enterica serovar Typhimurium: molecular dynamics and Brownian dynamics simulations study using PDB entries 2J9X and 3CEP, effects of allostery, oligomerization and intermediate channeling on enhancing the protein function of tryptophan synthase, overview [Fatmi 2010]; physiological function (residue Lys87 of the beta subunit plays multiple catalytic roles, it bonds to the pyridoxal phosphate cofactor, activates C4' for nucleophilic attack via a protonated Schiff base nitrogen, and abstracts and returns protons to pyridoxal phosphate-bound substrates. The protonation state of the epsilon-amino group switches between protonated and neutral states as the beta-subunit undergoes conversion from one intermediate to the next during catalysis) [Caulkins 2016]
Variants in Salmonella enterica subsp. enterica serovar Typhimurium: D60Y (mutation inhibits the ligand-induced transition of the alpha subunit from an open to a closed conformation that serves to block the tunnel for the metabolite chanelling) [Miles 1995]; E109A (catalytic activity with beta-chloro-L-Ala, but negligible activity with L-Ser, beta subunit) [Miles 1995]; E109D (catalytic activity with beta-chloro-L-Ala, but reduced activity with L-Ser, beta subunit) [Miles 1995]; E49F (mutation inhibits the ligand-induced transition of the alpha subunit from an open to a closed conformation that serves to block the tunnel for the metabolite chanelling) [Miles 1995]; G51L (mutation inhibits the ligand-induced transition of the alpha subunit from an open to a closed conformation that serves to block the tunnel for the metabolite chanelling) [Miles 1995]; K87T (Lys87 represents an essential catalytic residue as acceptor of the alpha-proton of L-Ser, alpha subunit) [Miles 1995]; R179L (mutation inhibits the ligand-induced transition of the alpha subunit from an open to a closed conformation that serves to block the tunnel for the metabolite chanelling) [Miles 1995]; D305N (site-directed mutagenesis, residue is involved in formation of salt bridges between the different subunits, kinetic and structural, conformational alterations, altered signaling by ligand binding, overview) [Weber-Ban 2001]; D56A (site-directed mutagenesis, residue is involved in formation of salt bridges between the different subunits, kinetic and structural, conformational alterations, altered signaling by ligand binding, overview) [Weber-Ban 2001]; K167T (site-directed mutagenesis, residue is involved in formation of salt bridges between the different subunits, kinetic and structural, conformational alterations, altered signaling by ligand binding, overview) [Weber-Ban 2001]; D305A (mutation of a salt-bridging residue of the beta-subunit, substitution decreases the affinity of the beta-site for the substrate L-serine, destabilizes the enzyme-bound alpha-aminoacrylate, and quinoid species, and changes the nucleophile specificity of the beta-reaction, increased rate of pyruvate formation compared to the wild-type enzyme) [Ferrari 2001]; D305A (forms a bienzyme complex with impaired allosteric communication, altered beta-site substrate reaction specificity, the Na+ form of the alpha-site of the mutant is no longer activated by the formation of the alpha-aminoacrylate Schiff base at the beta-site, but this can be restored by replacing Na+ with NH4+ or Cs+) [Ferrari 2003]

References:
[Miles 1987] Miles, E.W.; Bauerle, R.; Ahmed S.A. Tryptophan synthase from Escherichia coli and Salmonella thyphimurium (1987), Methods Enzymol., 142, 398-414.
[Miles 1995] Miles, E.W. Tryptophan synthase, structure, function, and protein engineering (1995), Subcell. Biochem., 24, 207-254.
[Ahmed 1987] Ahmed, S.A.; Hyde, C.C.; Thomas, G.; Miles, E.W. Microcrystals of tryptophan synthase alpha2beta2 complex from Salmonella typhimurium are catalytically active (1987), Biochemistry, 26, 5492-5498.
[Peracchi 1995] Peracchi, A.; Mozzarelli, A.; Rosi, G.L. Monovalent cations affect dynamic and functional properties of the tryptophan synthase alpha2beta2 complex (1995), Biochemistry, 34, 9459-9465.
[Nibeilliu 2004] Nibeilliu, M.E.; Malthouse, J.P. The stereospecificity and catalytic efficiency of the tryptophan synthase catalysed exchange of the alpha-protons of amino acids (2004), Biochem. J., 381, 847-852.
[Sachpatzidis 1999] Sachpatzidis, A.; Dealwis, C.; Lubetsky, J.B.; Liang, P.H.; Anderson, K.S.; Lolis, E. Crystallographic studies of phosphonate-based alpha-reaction transition-state analogues complexed to tryptophan synthase (1999), Biochemistry, 38, 12665-12674.
[Woehl 1999a] Woehl, E.; Dunn, M.F. Mechanisms of monovalent cation action in enzyme catalysis: the first stage of the tryptophan synthase beta-reaction (1999), Biochemistry, 38, 7118-7130.
[Woehl 1999b] Woehl, E.; Dunn, M.F. Mechanisms of monovalent cation action in enzyme catalysis: the tryptophan synthase alpha-, beta-, and alphabeta-reactions (1999), Biochemistry, 38, 7131-7141.
[Fan 1999] Fan, Y.X.; McPhie, P.; Miles, E.W. Guanidine hydrochloride exerts dual effects on the tryptophan synthase alpha2beta2 complex as a cation Activator and as a modulator of the active site conformation (1999), Biochemistry, 38, 7881-7890.
[Fan 2000a] Fan, Y.X.; McPhie, P.; Miles, E.W. Regulation of tryptophan synthase by temperature, monovalent cations, and an allosteric ligand. Evidence from Arrhenius plots, absorption spectra, and primary kinetic isotope effects (2000), Biochemistry, 39, 4692-4703.
[Weber-Ban 2001] Weber-Ban, E.; Hur, O.; Bagwell, C.; Banik, U.; Yang, L.H.; Miles, E.W.; Dunn, M.F. Investigation of allosteric linkages in the regulation of tryptophan synthase: the roles of salt bridges and monovalent cations probed by site-directed mutation, optical spectroscopy, and kinetics (2001), Biochemistry, 40, 3497-3511.
[Ferrari 2001] Ferrari, D.; Yang, L.H.; Miles, E.W.; Dunn, M.F. BetaD305A mutant of tryptophan synthase shows strongly perturbed allosteric regulation and substrate specificity (2001), Biochemistry, 40, 7421-7432.
[Hur 2002] Hur, O.; Niks, D.; Casino, P.; Dunn, M.F. Proton transfers in the beta-reaction catalyzed by tryptophan synthase (2002), Biochemistry, 41, 9991-10001.
[Ferrari 2003] Ferrari, D.; Niks, D.; Yang, L.H.; Miles, E.W.; Dunn, M.F. Allosteric communication in the tryptophan synthase bienzyme complex: roles of the beta-subunit aspartate 305-arginine 141 salt bridge (2003), Biochemistry, 42, 7807-7818.
[Marabotti 2000] Marabotti, A.; Cozzini, P.; Mozzarelli, A. Novel allosteric effectors of the tryptophan synthase alpha(2)beta(2) complex identified by computer-assisted molecular modeling (2000), Biochim. Biophys. Acta, 1476, 287-299.
[Raboni 2003] Raboni, S.; Pioselli, B.; Bettati, S.; Mozzarelli, A. The molecular pathway for the allosteric regulation of tryptophan synthase (2003), Biochim. Biophys. Acta, 1647, 157-160.
[Rondard 2000] Rondard, P.; Bedouelle, H. Mutational scanning of a hairpin loop in the tryptophan synthase beta-subunit implicated in allostery and substrate channeling (2000), Biol. Chem., 381, 1185-1193.
[Miles 2001] Miles, E.W. Tryptophan synthase: a multienzyme complex with an intramolecular tunnel (2001), Chem. Rec., 1, 140-151.
[Ro 1999a] Ro, H.S.; Wilson Miles, E. Catalytic mechanism of the tryptophan synthase alpha(2)beta(2) complex. Effects of pH, isotopic substitution, and allosteric ligands (1999), J. Biol. Chem., 274, 31189-31194.
[Ro 1999b] Ro, H.S.; Miles, E.W. Structure and function of the tryptophan synthase alpha(2)beta(2) complex. Roles of beta subunit histidine 86 (1999), J. Biol. Chem., 274, 36439-36445.
[Fan 2000b] Fan, Y.X.; McPhie, P.; Miles, E.W. Thermal repair of tryptophan synthase mutations in a regulatory intersubunit salt bridge. Evidence from Arrhenius plots, absorption spectra, and primary kinetic isotope effects (2000), J. Biol. Chem., 275, 20302-20307.
[Weyand 2000] Weyand, M.; Schlichting, I. Structural basis for the impaired channeling and allosteric inter-subunit communication in the beta A169L/beta C170W mutant of tryptophan synthase (2000), J. Biol. Chem., 275, 41058-41063.
[Mozzarelli 2000] Mozzarelli, A.; Peracchi, A.; Rovegno, B.; Dale, G.; Rossi, G.L.; Dunn, M.F. Effect of pH and monovalent cations on the formation of quinonoid intermediates of the tryptophan synthase alpha2beta2 complex in solution and in the crystal (2000), J. Biol. Chem., 275, 6956-6962.
[Weyand 2002] Weyand, M.; Schlichting, I.; Marabotti, A.; Mozzarelli, A. Crystal structures of a new class of allosteric effectors complexed to tryptophan synthase (2002), J. Biol. Chem., 277, 10647-10652.
[Schiaretti 2004] Schiaretti, F.; Bettati, S.; Viappiani, C.; Mozzarelli, A. pH dependence of tryptophan synthase catalytic mechanism. I. The first stage, the beta-elimination reaction (2004), J. Biol. Chem., 279, 29572-29582.
[Kulik 2002] Kulik, V.; Weyand, M.; Seidel, R.; Niks, D.; Arac, D.; Dunn, M.F.; Schlichting, I. On the role of alphaThr183 in the allosteric regulation and catalytic mechanism of tryptophan synthase (2002), J. Mol. Biol., 324, 677-690.
[Phillips 2005] Phillips, R.S.; Miles, E.W.; Holtermann, G.; Goody, R.S. Hydrostatic pressure affects the conformational equilibrium of Salmonella typhimurium tryptophan synthase (2005), Biochemistry, 44, 7921-7928.
[Pioselli 2005] Pioselli, B.; Bettati, S.; Mozzarelli, A. Confinement and crowding effects on tryptophan synthase alpha2beta2 complex (2005), FEBS Lett., 579, 2197-2202.
[Phillips 2008a] Phillips, R.S.; McPhie, P.; Miles, E.W.; Marchal, S.; Lange, R. Quantitative effects of allosteric ligands and mutations on conformational equilibria in Salmonella typhimurium tryptophan synthase (2008), Arch. Biochem. Biophys., 470, 8-19.
[Raboni 2007] Raboni, S.; Mozzarelli, A.; Cook, P.F. Control of ionizable residues in the catalytic mechanism of tryptophan synthase from Salmonella typhimurium (2007), Biochemistry, 46, 13223-13234.
[Ngo 2007b] Ngo, H.; Kimmich, N.; Harris, R.; Niks, D.; Blumenstein, L.; Kulik, V.; Barends, T.R.; Schlichting, I.; Dunn, M.F. Allosteric regulation of substrate channeling in tryptophan synthase: modulation of the L-serine reaction in stage I of the beta-reaction by alpha-site ligands (2007), Biochemistry, 46, 7740-7753.
[Dierkers 2009] Dierkers, A.T.; Niks, D.; Schlichting, I.; Dunn, M.F. Tryptophan synthase: structure and function of the monovalent cation site (2009), Biochemistry, 48, 10997-11010.
[Fatmi 2010] Fatmi, M.Q.; Chang, C.A. The role of oligomerization and cooperative regulation in protein function: the case of tryptophan synthase (2010), PLoS Comput. Biol., 6, e1000994.
[Phillips 2012] Phillips, R.S.; Wang, A.K.; Marchal, S.; Lange, R. Effects of pressure and osmolytes on the allosteric equilibria of Salmonella typhimurium tryptophan synthase (2012), Biochemistry, 51, 9354-9363.
[Miles 2013] Miles, E.W. The tryptophan synthase alpha2beta2 complex: a model for substrate channeling, allosteric communication, and pyridoxal phosphate catalysis (2013), J. Biol. Chem., 288, 10084-10091.
[Hilario 2016] Hilario, E.; Caulkins, B.; Huang, Y.; You, W.; Chang, C.; Mueller, L.; Dunn, M.; Fan, L. Visualizing the tunnel in tryptophan synthase with crystallography Insights into a selective filter for accommodating indole and rejecting water (2016), Biochim. Biophys. Acta, 1864, 268-279 .
[Francis 2017] Francis, D.; Winn, M.; Latham, J.; Greaney, M.; Micklefield, J. An engineered tryptophan synthase opens new enzymatic pathways to beta-methyltryptophan and derivatives (2017), ChemBioChem, 18, 382-386 .
[Caulkins 2016] Caulkins, B.; Young, R.; Kudla, R.; Yang, C.; Bittbauer, T.; Bastin, B.; Hilario, E.; Fan, L.; Marsella, M.; Dunn, M.; Mueller, L. NMR crystallography of a carbanionic intermediate in tryptophan synthase chemical structure, tautomerization, and reaction specificity (2016), J. Am. Chem. Soc., 138, 15214-15226 .